EC 1.2.1.60: 5-carboxymethyl-2-hydroxymuconic-semialdehyde dehydrogenase (BRENDA)
Reaction: 5-carboxymethyl-2-hydroxymuconate semialdehyde + H2O + NAD+ = 5-Carboxymethyl-2-hydroxymuconate + NADH + H+
Class: Oxidoreductases > Acting on the aldehyde or oxo group of donors > With NAD+ or NADP+ as acceptor
Synonyms: 5-carboxymethyl-2-hydroxymuconate semialdehyde dehydrogenase, 5-carboxymethyl-2-hydroxymuconate semialdehyde:NAD+ oxidoreductase, 5-carboxymethyl-2-hydroxymuconic semialdehyde dehydrogenase, carboxymethylhydroxymuconic semialdehyde dehydrogenase
BRENDA pathways: 4-hydroxyphenylacetate degradation
KEGG pathways: Microbial metabolism in diverse environments; Tyrosine metabolism
MetaCyc pathways: 4-hydroxyphenylacetate degradation

Protein:
- Arthrobacter globiformis, Arthrobacter globiformis PRL W15, Escherichia coli, Escherichia coli C, Klebsiella pneumoniae, Klebsiella pneumoniae M5a1, Pseudomonas putida, Escherichia coli B / ATCC 11303, Pseudomonas putida NCIB 9865 [Blakley 1977, Fawcett 1989, Alonso 1986a, Alonso 1986b, Alonso 1982, Cooper 1980, Barbour 1981]

Natural substrates and products:
- 5-carboxymethyl-2-hydroxymuconate semialdehyde + H2O + NAD+ -> 5-carboxymethyl-2-hydroxymuconate + NADH; Escherichia coli, Klebsiella pneumoniae, Klebsiella pneumoniae M5a1, Escherichia coli C [Fawcett 1989]
- 5-carboxymethyl-2-hydroxymuconate semialdehyde + H2O + NAD+ -> 5-carboxymethyl-2-hydroxymuconate + NADH (involved in the meta-cleavage pathway of 4-hydroxyphenylacetate); Arthrobacter globiformis, Arthrobacter globiformis PRL W15, Pseudomonas putida, Escherichia coli, Escherichia coli B / ATCC 11303, Escherichia coli C, Pseudomonas putida NCIB 9865 [Blakley 1977, Alonso 1986a, Alonso 1986b, Alonso 1982, Cooper 1980, Barbour 1981]

Substrates and products:
- 5-carboxymethyl-2-hydroxymuconate semialdehyde + H2O + NADP+ -> 5-carboxymethyl-2-hydroxymuconate + NADPH (1,5% of the activity compared to reduction with NAD+); Escherichia coli, Escherichia coli B / ATCC 11303, Escherichia coli C [Cooper 1980]
- 5-carboxymethyl-2-hydroxymuconate semialdehyde + H2O + NADP+ -> 5-carboxymethyl-2-hydroxymuconate + NADPH (11% of the activity compared to the reduction with NAD+); Escherichia coli [Alonso 1982]
- 5-carboxymethyl-2-hydroxymuconate semialdehyde + H2O + NADP+ -> 5-carboxymethyl-2-hydroxymuconate + NADPH (18% of the activity compared to reduction with NAD+); Pseudomonas putida [Alonso 1986a]

Cofactors:
- NAD+; Escherichia coli, Klebsiella pneumoniae, Pseudomonas putida [Fawcett 1989, Alonso 1986b, Cooper 1980, Barbour 1981]
- NAD+ (can not be replaced by NADP+); Arthrobacter globiformis [Blakley 1977]
- NAD+ (strict dependency for NAD+ reduction); Pseudomonas putida, Escherichia coli [Alonso 1986a, Alonso 1982]
- NADP+ (82% lower activity compared to NAD+); Pseudomonas putida [Alonso 1986a]
- NADP+ (89% lower activity compared to NAD+); Escherichia coli [Alonso 1982]
- NADP+ (98.5% lower activity compared to NAD+); Escherichia coli [Cooper 1980]

Inhibitors (-):
- ATP (competitive inhibition, Ki: 0.088 mM); Escherichia coli [Alonso 1986b]
- m-hydroxybenzaldehyde; Escherichia coli [Alonso 1982]
- NADH; Escherichia coli [Alonso 1982]
- NADH (competitive inhibition with respect to NAD+, Ki: 0.027 mM); Pseudomonas putida [Alonso 1986a]
- NADH (competitive inhibition, Ki: 0.025 mM); Escherichia coli [Alonso 1986b]
- p-Hydroxybenzaldehyde; Escherichia coli [Alonso 1982]

KM:
- 0.005 mM for 5-carboxymethyl-2-hydroxymuconate semialdehyde; Klebsiella pneumoniae [Fawcett 1989]
- 0.006 mM for 5-carboxymethyl-2-hydroxymuconate semialdehyde; Escherichia coli [Alonso 1982]
- 0.009 mM for 5-carboxymethyl-2-hydroxymuconate semialdehyde; Escherichia coli, Pseudomonas putida [Fawcett 1989, Alonso 1986a, Alonso 1986b]
- 0.012 mM for NAD+; Klebsiella pneumoniae [Fawcett 1989]
- 0.02 mM for NAD+; Escherichia coli, Pseudomonas putida [Fawcett 1989, Alonso 1986a]
- 0.029 mM for NAD+; Escherichia coli [Alonso 1986b]
- 0.048 mM for NAD+; Pseudomonas putida [Alonso 1986a]
- 0.052 mM for NAD+; Escherichia coli [Alonso 1982]
- 1.2 mM for NADP+; Pseudomonas putida [Alonso 1986a]
- 3.6 mM for NADP+; Escherichia coli [Alonso 1982]

kcat:
- 40 s-1 for 5-carboxymethyl-2-hydroxymuconate semialdehyde; Pseudomonas putida [Alonso 1986a]

Specific activity:
- 0.07 µmol/min/mg; Pseudomonas putida [Barbour 1981]
- 11 µmol/min/mg; Pseudomonas putida [Alonso 1986a]
- 35 µmol/min/mg; Escherichia coli [Fawcett 1989]
- 54 µmol/min/mg; Escherichia coli, Klebsiella pneumoniae [Fawcett 1989, Alonso 1982]

Source tissue:
- cell culture; Arthrobacter globiformis, Escherichia coli, Klebsiella pneumoniae, Pseudomonas putida [Blakley 1977, Fawcett 1989, Alonso 1986a, Alonso 1986b, Alonso 1982, Cooper 1980]
- cell culture (strict dependency for induction of enzyme synthesis of the meta-cleavage pathway by 4-hydroxyphenylacetate); Pseudomonas putida [Barbour 1981]

Subunits:
- dimer (2 * 52000, SDS-PAGE); Escherichia coli, Klebsiella pneumoniae [Fawcett 1989]
- tetramer (3 * 52500, SDS-PAGE); Pseudomonas putida [Alonso 1986a]
- tetramer (4 * 58000, SDS-PAGE); Escherichia coli [Alonso 1982]

Molecular weight:
- 102000 Da (gel filtration); Klebsiella pneumoniae [Fawcett 1989]
- 125000 Da (gel filtration); Escherichia coli [Fawcett 1989]
- 200000 Da (gel filtration); Pseudomonas putida [Alonso 1986a]
- 210000 Da (gel filtration); Escherichia coli [Alonso 1982]
- 52000 Da (2 * 52000, SDS-PAGE); Escherichia coli, Klebsiella pneumoniae [Fawcett 1989]
- 52500 Da (3 * 52500, SDS-PAGE); Pseudomonas putida [Alonso 1986a]
- 58000 Da (4 * 58000, SDS-PAGE); Escherichia coli [Alonso 1982]

pH optimum:
- 7.5; Escherichia coli, Klebsiella pneumoniae [Fawcett 1989]
- 7.8; Pseudomonas putida [Alonso 1986a]
- 7.8 (less active in Tris-HCl buffer than in phosphate or glycine/NaOH buffers); Escherichia coli [Alonso 1982]

Thermal stability:
- 30 °C (stable for 30 min); Escherichia coli [Alonso 1986b]
- 37 °C (stable for 30 min); Pseudomonas putida [Alonso 1986a]
- 42 °C (loss of activity after 10 min); Escherichia coli [Alonso 1986b]
- 47 °C (complete loss of activity after 20 min); Pseudomonas putida [Alonso 1986a]

Stability:
- heating at 50°C for 3 min and immediate chilling on ice abolishes enzyme activity in crude cell extracts; Pseudomonas putida [Barbour 1981]

Storage:
- frozen, 12 months; Pseudomonas putida [Alonso 1986a]

Purification:
- to homogeneity, chromatography techniques; Escherichia coli, Klebsiella pneumoniae, Pseudomonas putida [Fawcett 1989, Alonso 1986a, Alonso 1986b, Alonso 1982]

References:
[Blakley 1977] Blakley, E.R. The catabolism of L-tyrosine by an Arthrobacter sp. (1977), Can. J. Microbiol., 23, 1128-1139.
[Fawcett 1989] Fawcett, T.; Garrido-Pertierra, A.; Cooper, R.A. 5-Carboxymethyl-2-hydroxymuconic semialdehyde dehydrogenases of Escherichia coli C and Klebsiella pneumoniae M5a1 show very high N-terminal sequence homology (1989), FEMS Microbiol. Lett., 57, 307-312.
[Alonso 1986a] Alonso, J.M.; Garrido-Pertierra, A. Carboxymethylhydroxymuconic semialdehyde dehydrogenase in the 4-hydroxyphenylacetate catabolic pathway of Pseudomonas putida (1986), Biochem. Cell Biol., 64, 1288-1293.
[Alonso 1986b] Alonso, J.M.; Garrido-Pertierra, A. Kinetic properties of 5-carboxymethyl-2-hydroxymuconate semialdehyde dehydrogenase from Escherichia coli (1986), Biochimie, 68, 731-737.
[Alonso 1982] Alonso, J.M.; Garrido-Pertierra, A. Carboxymethylhydroxymuconic semialdehyde dehydrogenase in the 4-hydroxyphenylacetate catabolic pathway of Escherichia coli (1982), Biochim. Biophys. Acta, 719, 165-167.
[Cooper 1980] Cooper, R.A.; Skinner, M.A. Catabolism of 3- and 4-hydroxyphenylacetate by the 3,4-dihydroxyphenylacetate pathway in Escherichia coli (1980), J. Bacteriol., 143, 302-306.
[Barbour 1981] Barbour, M.G.; Bayly, R.C. Control of meta-cleavage degradation of 4-hydroxyphenylacetate in Pseudomonas putida (1981), J. Bacteriol., 147, 844-850.